Reaction: NADH (MNXM10) + Lipoylprotein (MNXM741253) = Dihydrolipolprotein (MNXM731218) + NAD(+) (MNXM8)
Not balanced or not checked.

The same reaction in each source database:
- ModelSEED: NAD + Dihydrolipolprotein = NADH + H+ + Lipoylprotein

Names: dihydrolipoylprotein:NAD+ oxidoreductase; R03815; glycine-cleavage complex (lipoylprotein); glycine-cleavage complex (lipoylprotein), mitochondrial; GCCcm; dihydrolipoyl dehydrogenase
EC numbers: 1.8.1.4 (dihydrolipoyl dehydrogenase)
Source identifiers: ModelSEED rxn06493, ModelSEED rxn30386
MetaNetX MNXR144969
